amyloid beta-protein (1-40)
Homo sapiens, Comparative Toxicogenomics Database, MeSH C078592

Amyloid beta-protein (1-40) results in decreased expression of protein:
- ABCB1, AKT1, OCLN, SLC2A3 (PMID 35065085)
- PINK1, PRKN (PMID 35300571)
- MRC1 (PMID 38700421)

Amyloid beta-protein (1-40) results in increased expression of protein:
- AIFM1, BAK1 (PMID 35300571)
- NOS2, PTGS2 (PMID 38700421)

Amyloid beta-protein (1-40) results in decreased expression of mRNA:
- ARG1, MRC1 (PMID 38700421)
- PINK1, PRKN (PMID 35300571)

Amyloid beta-protein (1-40) results in increased cleavage of protein:
- CASP3 (PMID 35300571)

Amyloid beta-protein (1-40) affects the expression of protein:
- CYCS (PMID 35300571)

Amyloid beta-protein (1-40) results in increased expression of mRNA:
- NOS2 (PMID 38700421)

Interactions in context:
- [amyloid beta-protein (1-40) co-treated with amyloid beta-protein (25-35)] promotes the reaction [[lead acetate results in increased abundance of Lead] which results in increased expression of AIFM1 protein] (PMID 35300571)
- [amyloid beta-protein (1-40) co-treated with amyloid beta-protein (25-35)] results in increased expression of AIFM1 protein (PMID 35300571)
- amyloid beta-protein (1-40) promotes the reaction [[lead acetate results in increased abundance of Lead] which results in increased expression of AIFM1 protein] (PMID 35300571)
- 2-(4-morpholinyl)-8-phenyl-4H-1-benzopyran-4-one inhibits the reaction [oxyphylla A inhibits the reaction [APP protein results in increased abundance of amyloid beta-protein (1-40)]] (PMID 35024177)
- oxyphylla A inhibits the reaction [APP protein results in increased abundance of amyloid beta-protein (1-40)] (PMID 35024177)
- [amyloid beta-protein (1-40) co-treated with amyloid beta-protein (25-35)] results in decreased expression of ARG1 mRNA (PMID 38700421)
- [Lead co-treated with amyloid beta-protein (1-40) co-treated with amyloid beta-protein (25-35)] results in decreased expression of ARG1 mRNA (PMID 38700421)
- [Lead co-treated with amyloid beta-protein (1-40)] results in decreased expression of ARG1 mRNA (PMID 38700421)
- [Lead co-treated with amyloid beta-protein (1-40)] results in decreased expression of ARG1 protein (PMID 38700421)
- [[amyloid beta-protein (1-40) co-treated with amyloid beta-protein (25-35)] co-treated with [lead acetate results in increased abundance of Lead]] results in increased expression of BAK1 protein (PMID 35300571)
- [[amyloid beta-protein (1-40) co-treated with amyloid beta-protein (25-35)] co-treated with [lead acetate results in increased abundance of Lead]] results in increased cleavage of CASP3 protein (PMID 35300571)
- [amyloid beta-protein (1-40) co-treated with amyloid beta-protein (25-35)] affects the expression of CYCS protein (PMID 35300571)
- [[amyloid beta-protein (1-40) co-treated with amyloid beta-protein (25-35)] co-treated with [lead acetate results in increased abundance of Lead]] affects the expression of CYCS protein (PMID 35300571)
- [[lead acetate results in increased abundance of Lead] which co-treated with amyloid beta-protein (1-40)] affects the expression of CYCS protein (PMID 35300571)
- [amyloid beta-protein (1-40) co-treated with amyloid beta-protein (25-35)] results in decreased expression of MRC1 mRNA (PMID 38700421)
- [amyloid beta-protein (1-40) co-treated with amyloid beta-protein (25-35)] results in decreased expression of MRC1 protein (PMID 38700421)
- [Lead co-treated with amyloid beta-protein (1-40) co-treated with amyloid beta-protein (25-35)] results in decreased expression of MRC1 mRNA (PMID 38700421)
- [Lead co-treated with amyloid beta-protein (1-40) co-treated with amyloid beta-protein (25-35)] results in decreased expression of MRC1 protein (PMID 38700421)
- [Lead co-treated with amyloid beta-protein (1-40)] results in decreased expression of MRC1 mRNA (PMID 38700421)
- [Lead co-treated with amyloid beta-protein (1-40)] results in decreased expression of MRC1 protein (PMID 38700421)
- [amyloid beta-protein (1-40) co-treated with amyloid beta-protein (25-35)] results in increased expression of NOS2 mRNA (PMID 38700421)
- [amyloid beta-protein (1-40) co-treated with amyloid beta-protein (25-35)] results in increased expression of NOS2 protein (PMID 38700421)
- [Lead co-treated with amyloid beta-protein (1-40) co-treated with amyloid beta-protein (25-35)] results in increased expression of NOS2 mRNA (PMID 38700421)
- [Lead co-treated with amyloid beta-protein (1-40) co-treated with amyloid beta-protein (25-35)] results in increased expression of NOS2 protein (PMID 38700421)
- [Lead co-treated with amyloid beta-protein (1-40)] results in increased expression of NOS2 protein (PMID 38700421)
- [amyloid beta-protein (1-40) co-treated with amyloid beta-protein (25-35)] promotes the reaction [[lead acetate results in increased abundance of Lead] which results in decreased expression of PINK1 protein] (PMID 35300571)
- [amyloid beta-protein (1-40) co-treated with [lead acetate results in increased abundance of Lead]] results in decreased expression of PINK1 mRNA (PMID 35300571)
- amyloid beta-protein (1-40) promotes the reaction [[lead acetate results in increased abundance of Lead] which results in decreased expression of PINK1 protein] (PMID 35300571)
- [[amyloid beta-protein (25-35) co-treated with amyloid beta-protein (1-40)] co-treated with [lead acetate results in increased abundance of Lead]] results in decreased expression of PINK1 mRNA (PMID 35300571)
- [amyloid beta-protein (25-35) co-treated with amyloid beta-protein (1-40)] results in decreased expression of PINK1 mRNA (PMID 35300571)
- [amyloid beta-protein (25-35) co-treated with amyloid beta-protein (1-40)] results in decreased expression of PINK1 protein (PMID 35300571)
- [amyloid beta-protein (1-40) co-treated with amyloid beta-protein (25-35)] results in decreased expression of PRKN mRNA (PMID 35300571)
- [[amyloid beta-protein (25-35) co-treated with amyloid beta-protein (1-40)] co-treated with [lead acetate results in increased abundance of Lead]] results in decreased expression of PRKN protein (PMID 35300571)
- [amyloid beta-protein (25-35) co-treated with amyloid beta-protein (1-40)] results in decreased expression of PRKN protein (PMID 35300571)
- [[lead acetate results in increased abundance of Lead] co-treated with [amyloid beta-protein (1-40) co-treated with amyloid beta-protein (25-35)]] results in decreased expression of PRKN mRNA (PMID 35300571)
- [[lead acetate results in increased abundance of Lead] which co-treated with amyloid beta-protein (1-40)] results in decreased expression of PRKN mRNA (PMID 35300571)
- [[lead acetate results in increased abundance of Lead] which co-treated with amyloid beta-protein (1-40)] results in decreased expression of PRKN protein (PMID 35300571)
- [amyloid beta-protein (1-40) co-treated with amyloid beta-protein (25-35)] results in increased expression of PTGS2 mRNA (PMID 38700421)
- [amyloid beta-protein (1-40) co-treated with amyloid beta-protein (25-35)] results in increased expression of PTGS2 protein (PMID 38700421)
- [Lead co-treated with amyloid beta-protein (1-40) co-treated with amyloid beta-protein (25-35)] results in increased expression of PTGS2 mRNA (PMID 38700421)
- [Lead co-treated with amyloid beta-protein (1-40) co-treated with amyloid beta-protein (25-35)] results in increased expression of PTGS2 protein (PMID 38700421)
- [Lead co-treated with amyloid beta-protein (1-40)] results in increased expression of PTGS2 protein (PMID 38700421)

Effects on cell and tissue processes:
- [amyloid beta-protein (1-40) co-treated with amyloid beta-protein (25-35)] results in decreased cardiolipin binding, in Neurons, Cell Line, Tumor, Mitochondria (PMID 35300571)
- amyloid beta-protein (1-40) results in decreased cardiolipin binding, in Neurons, Cell Line, Tumor, Mitochondria (PMID 35300571)
- [[lead acetate results in increased abundance of Lead] co-treated with [amyloid beta-protein (1-40) co-treated with amyloid beta-protein (25-35)]] results in decreased cardiolipin binding, in Neurons, Cell Line, Tumor, Mitochondria (PMID 35300571)
- [[lead acetate results in increased abundance of Lead] which co-treated with amyloid beta-protein (1-40)] results in decreased cardiolipin binding, in Neurons, Cell Line, Tumor, Mitochondria (PMID 35300571)
- amyloid beta-protein (1-40) results in decreased cellular metabolic process, in Neurons, Cell Line, Tumor (PMID 35300571)
- amyloid beta-protein (1-40) results in decreased cellular metabolic process, in Microglia, Cell Line, Transformed (PMID 38700421)
- [[amyloid beta-protein (25-35) co-treated with amyloid beta-protein (1-40)] co-treated with [lead acetate results in increased abundance of Lead]] results in decreased cellular metabolic process, in Neurons, Cell Line, Tumor (PMID 35300571)
- [amyloid beta-protein (25-35) co-treated with amyloid beta-protein (1-40)] results in decreased cellular metabolic process, in Neurons, Cell Line, Tumor (PMID 35300571)
- [[lead acetate results in increased abundance of Lead] which co-treated with amyloid beta-protein (1-40)] results in decreased cellular metabolic process, in Neurons, Cell Line, Tumor (PMID 35300571)
- [amyloid beta-protein (1-40) co-treated with Lead] results in increased DNA modification, in Microglia, Cell Line, Transformed (PMID 38700421)
- [[amyloid beta-protein (1-40) co-treated with Lead] results in increased DNA modification] which results in increased abundance of 8-Hydroxy-2'-Deoxyguanosine, in Microglia, Cell Line, Transformed (PMID 38700421)
- [amyloid beta-protein (25-35) co-treated with amyloid beta-protein (1-40) co-treated with Lead] results in increased DNA modification, in Microglia, Cell Line, Transformed (PMID 38700421)
- [[amyloid beta-protein (25-35) co-treated with amyloid beta-protein (1-40) co-treated with Lead] results in increased DNA modification] which results in increased abundance of 8-Hydroxy-2'-Deoxyguanosine, in Microglia, Cell Line, Transformed (PMID 38700421)
- amyloid beta-protein (1-40) results in decreased epithelial structure maintenance, in Induced Pluripotent Stem Cells, Brain, Microvessels, Endothelial Cells (PMID 35065085)
- [amyloid beta-protein (1-40) results in decreased epithelial structure maintenance] which results in increased transepithelial transport, in Induced Pluripotent Stem Cells, Brain, Microvessels, Endothelial Cells (PMID 35065085)
- amyloid beta-protein (1-40) affects mitochondrial permeability transition pore complex, in Neurons, Cell Line, Tumor, Mitochondria (PMID 35300571)
- [amyloid beta-protein (25-35) co-treated with amyloid beta-protein (1-40)] affects mitochondrial permeability transition pore complex, in Neurons, Cell Line, Tumor, Mitochondria (PMID 35300571)
- [[amyloid beta-protein (25-35) co-treated with amyloid beta-protein (1-40)] co-treated with [lead acetate results in increased abundance of Lead]] affects mitochondrial permeability transition pore complex, in Neurons, Cell Line, Tumor, Mitochondria (PMID 35300571)
- [[lead acetate results in increased abundance of Lead] which co-treated with amyloid beta-protein (1-40)] affects mitochondrial permeability transition pore complex, in Neurons, Cell Line, Tumor, Mitochondria (PMID 35300571)
- amyloid beta-protein (1-40) results in increased negative regulation of glucose import, in Induced Pluripotent Stem Cells, Brain, Microvessels, Endothelial Cells (PMID 35065085)
- amyloid beta-protein (1-40) results in increased positive regulation of cell population proliferation, in Induced Pluripotent Stem Cells, Brain, Microvessels, Endothelial Cells (PMID 35065085)
- amyloid beta-protein (1-40) results in increased positive regulation of protein homooligomerization, in Induced Pluripotent Stem Cells, Brain, Microvessels, Endothelial Cells (PMID 35065085)
- amyloid beta-protein (1-40) results in increased positive regulation of reactive oxygen species biosynthetic process, in Induced Pluripotent Stem Cells, Brain, Microvessels, Endothelial Cells (PMID 35065085)
- [amyloid beta-protein (1-40) co-treated with amyloid beta-protein (25-35)] results in increased protein oxidation, in Microglia, Cell Line, Transformed (PMID 38700421)
- [amyloid beta-protein (1-40) co-treated with Lead] results in increased protein oxidation, in Microglia, Cell Line, Transformed (PMID 38700421)
- [Lead co-treated with amyloid beta-protein (1-40) co-treated with amyloid beta-protein (25-35)] results in increased protein oxidation, in Microglia, Cell Line, Transformed (PMID 38700421)
- amyloid beta-protein (1-40) affects reactive oxygen species metabolic process, in Neurons, Cell Line, Tumor, Mitochondria (PMID 35300571)
- [amyloid beta-protein (1-40) affects reactive oxygen species metabolic process] which results in increased abundance of Reactive Oxygen Species, in Neurons, Cell Line, Tumor, Mitochondria (PMID 35300571)
- [[amyloid beta-protein (1-40) co-treated with Lead] results in increased reactive oxygen species metabolic process] which results in increased abundance of Reactive Oxygen Species, in Microglia, Cell Line, Transformed, Intracellular Space (PMID 38700421)
- [amyloid beta-protein (25-35) co-treated with amyloid beta-protein (1-40)] affects reactive oxygen species metabolic process, in Neurons, Cell Line, Tumor, Mitochondria (PMID 35300571)
- [[amyloid beta-protein (25-35) co-treated with amyloid beta-protein (1-40)] affects reactive oxygen species metabolic process] which results in increased abundance of Reactive Oxygen Species, in Neurons, Cell Line, Tumor, Mitochondria (PMID 35300571)
- [[amyloid beta-protein (25-35) co-treated with amyloid beta-protein (1-40)] co-treated with [lead acetate results in increased abundance of Lead]] affects reactive oxygen species metabolic process, in Neurons, Cell Line, Tumor, Mitochondria (PMID 35300571)
- [[[amyloid beta-protein (25-35) co-treated with amyloid beta-protein (1-40)] co-treated with [lead acetate results in increased abundance of Lead]] affects reactive oxygen species metabolic process] which results in increased abundance of Reactive Oxygen Species, in Neurons, Cell Line, Tumor, Mitochondria (PMID 35300571)
- [[amyloid beta-protein (25-35) co-treated with amyloid beta-protein (1-40) co-treated with Lead] results in increased reactive oxygen species metabolic process] which results in increased abundance of Reactive Oxygen Species, in Microglia, Cell Line, Transformed, Intracellular Space (PMID 38700421)
- [[amyloid beta-protein (25-35) co-treated with amyloid beta-protein (1-40)] results in increased reactive oxygen species metabolic process] which results in increased abundance of Reactive Oxygen Species, in Microglia, Cell Line, Transformed, Intracellular Space (PMID 38700421)
- [[lead acetate results in increased abundance of Lead] which co-treated with amyloid beta-protein (1-40)] affects reactive oxygen species metabolic process, in Neurons, Cell Line, Tumor, Mitochondria (PMID 35300571)
- [[[lead acetate results in increased abundance of Lead] which co-treated with amyloid beta-protein (1-40)] affects reactive oxygen species metabolic process] which results in increased abundance of Reactive Oxygen Species, in Neurons, Cell Line, Tumor, Mitochondria (PMID 35300571)
- amyloid beta-protein (1-40) affects regulation of cellular carbohydrate catabolic process, in Induced Pluripotent Stem Cells, Brain, Microvessels, Endothelial Cells (PMID 35065085)
- amyloid beta-protein (1-40) affects regulation of mitochondrial membrane potential, in Neurons, Cell Line, Tumor, Mitochondria (PMID 35300571)
- [amyloid beta-protein (1-40) co-treated with amyloid beta-protein (23-35)] promotes the reaction [[lead acetate results in increased abundance of Lead] which affects regulation of mitochondrial membrane potential], in Neurons, Cell Line, Tumor, Mitochondria (PMID 35300571)
- [amyloid beta-protein (1-40) co-treated with amyloid beta-protein (25-35)] affects regulation of mitochondrial membrane potential, in Neurons, Cell Line, Tumor, Mitochondria (PMID 35300571)
- [[lead acetate results in increased abundance of Lead] which co-treated with amyloid beta-protein (1-40)] affects regulation of mitochondrial membrane potential, in Neurons, Cell Line, Tumor, Mitochondria (PMID 35300571)
- amyloid beta-protein (1-40) results in decreased xenobiotic transmembrane transport, in Induced Pluripotent Stem Cells, Brain, Microvessels, Endothelial Cells (PMID 35065085)
- [amyloid beta-protein (1-40) results in decreased xenobiotic transmembrane transport] which results in decreased export of Doxorubicin, in Induced Pluripotent Stem Cells, Brain, Microvessels, Endothelial Cells (PMID 35065085)
- [amyloid beta-protein (1-40) results in decreased xenobiotic transmembrane transport] which results in decreased export of Rhodamine 123, in Induced Pluripotent Stem Cells, Brain, Microvessels, Endothelial Cells (PMID 35065085)
